Chorismate biosynthesis in Streptococcus pneumoniae (strain P1031)

Class: Metabolic intermediate biosynthesis

Sub-pathway: chorismate from D-erythrose 4-phosphate and phosphoenolpyruvate
Step 2 of 7: 3-dehydroquinate synthase, gene aroB (SPP_1395), UniProt C1CL84, EC 4.2.3.4
  7-phospho-2-dehydro-3-deoxy-D-arabino-heptonate = 3-dehydroquinate + phosphate [RHEA:21968]
  Cofactors: Co(2+), Zn(2+), NAD(+)
  Location: Cytoplasm
  Function: Catalyzes the conversion of 3-deoxy-D-arabino-heptulosonate 7-phosphate (DAHP) to dehydroquinate (DHQ).
  Evidence for the pathway: by sequence model
Step 3 of 7: 3-dehydroquinate dehydratase, gene aroD (SPP_1397), UniProt C1CL86, EC 4.2.1.10
  3-dehydroquinate = 3-dehydroshikimate + H2O [RHEA:21096]
  Evidence for the pathway: by sequence model
Step 4 of 7: Shikimate dehydrogenase (NADP(+)), gene aroE (SPP_1396), UniProt C1CL85, EC 1.1.1.25
  shikimate + NADP(+) = 3-dehydroshikimate + NADPH + H(+) [RHEA:17737]
  Evidence for the pathway: by sequence model
Step 6 of 7: 3-phosphoshikimate 1-carboxyvinyltransferase, gene aroA (SPP_1391), UniProt C1CL80, EC 2.5.1.19
  3-phosphoshikimate + phosphoenolpyruvate => 5-O-(1-carboxyvinyl)-3-phosphoshikimate + phosphate [RHEA:21256]
  Location: Cytoplasm
  Evidence for the pathway: by sequence model
Step 7 of 7: Chorismate synthase, gene aroC (SPP_1394), UniProt C1CL83, EC 4.2.3.5
  5-O-(1-carboxyvinyl)-3-phosphoshikimate = chorismate + phosphate [RHEA:21020]
  Cofactors: FMNH2
  Function: Catalyzes the anti-1,4-elimination of the C-3 phosphate and the C-6 proR hydrogen from 5-enolpyruvylshikimate-3-phosphate (EPSP) to yield chorismate, which is the branch point compound that serves as the starting substrate for the three terminal pathways of aromatic amino acid biosynthesis. This reaction introduces a second double bond into the aromatic ring system.
  Evidence for the pathway: by sequence model
